3-deoxy-D-manno-octulosonate biosynthesis in Citrifermentans bemidjiense (strain ATCC BAA-1014 / DSM 16622 / JCM 12645 / Bem) (Geobacter bemidjiensis)

Class: Carbohydrate biosynthesis

Sub-pathway: 3-deoxy-D-manno-octulosonate from D-ribulose 5-phosphate
Step 2 of 3: 2-dehydro-3-deoxyphosphooctonate aldolase, gene kdsA (Gbem_1601), UniProt B5E8N4, EC 2.5.1.55
  D-arabinose 5-phosphate + phosphoenolpyruvate + H2O = 3-deoxy-alpha-D-manno-2-octulosonate-8-phosphate + phosphate [RHEA:14053]
  Location: Cytoplasm
  Evidence for the pathway: by sequence model
